Tacc1-chTOG-AuroraA  complex

Organism: Homo sapiens

Subunits:
Serine/threonine-protein kinase 6 (AURKA, UniProt O14965), EC 2.7.11.1. Contributes to the regulation of cell cycle progression. Required for normal mitosis. Associates with the centrosome and the spindle microtubules during mitosis and functions in centrosome maturation, spindle assembly, maintenance of spindle bipolarity, centrosome separation and mitotic checkpoint control. Phosphorylates numerous target proteins, including ARHGEF2, BRCA1, KIF2A, NDEL1, PARD3, PLK1 and BORA. Regulates KIF2A tubulin depolymerase activity. Required for normal axon formation. Plays a role in microtubule remodeling during neurite extension. Important for microtubule formation and/or stabilization
Cytoskeleton-associated protein 5 (CKAP5, UniProt Q14008). Binds to the plus end of microtubules and regulates microtubule dynamics and microtubule organization. Promotes cytoplasmic microtubule nucleation and elongation. Plays a major role in organizing spindle poles.
Transforming acidic coiled-coil-containing protein 1 (TACC1, UniProt O75410). Likely involved in the processes that promote cell division prior to the formation of differentiated tissues.